Reaction: S-adenosyl-L-homocysteine (MNXM1102167) + Cyclopropanated methoxy-meroacid ACP (1 cyclopropane ring) (MNXM7223) = S-adenosyl-L-methionine (MNXM1363767) + Methoxy meroacid ACP (MNXM5821)
Not balanced or not checked.
Compounds:
- S-adenosyl-L-homocysteine (MNXM1102167; chebi:57856), C14H20N6O5S, charge 0, SMILES NC1=NC=NC2=C1N=CN2[C@@H]1O[C@H](CSCC[C@H]([NH3+])C(=O)[O-])[C@@H](O)[C@H]1O
- Cyclopropanated methoxy-meroacid ACP (1 cyclopropane ring) (MNXM7223; biggM:mmeroacidcyc1ACP)
- S-adenosyl-L-methionine (MNXM1363767; chebi:59789), C15H23N6O5S, charge 1, SMILES C[S+](CC[C@H]([NH3+])C(=O)[O-])C[C@H]1O[C@@H](N2C=NC3=C2N=CN=C3N)[C@H](O)[C@@H]1O
- Methoxy meroacid ACP (MNXM5821; biggM:mmeroacidACP)

The same reaction in each source database:
- BiGG: S-Adenosyl-L-homocysteine + H+ + Cyclopropanated methoxy-meroacid ACP (1 cyclopropane ring) = S-Adenosyl-L-methionine + Methoxy meroacid ACP
- ModelSEED: S-Adenosyl-L-methionine + methoxy meroacid ACP = S-Adenosyl-homocysteine + H+ + cyclopropanated methoxy-meroacid ACP (1 cyclopropane ring)

Names: Mycolic Acid Cyclopropanation; MYC1CYC2

Source identifiers: BiGG MYC1CYC2, ModelSEED rxn10662
MetaNetX MNXR188465
